Shigella dysenteriae infection activates proinflammatory response through Beta-catenin/NFKB signaling pathway
Shigella dysenteriae infection activates proinflammatory response through β-catenin/NF-κB signaling pathway. Ashidha Gopal, et al. PLoS One. 2017;12(4):e0174943. PMC5400225, Fig 6

S.dysenteriae stimulated phosphorylation of β-catenin through GSK-3β and β-catenin is subsequently degraded in the proteosome, simultaneously NF- κB is liberated from IκBα and it is degraded in the proteosome as that of β-catenin and NF- κB freely translocate to the nucleus. NF- κB activates transcription of IL-8 and other proinflammatory genes in the nucleus, thus leading to inflammation.

Candidate Homo sapiens genes, from OCR of the figure and alias matching: RELB, NFKB2, GSK3B, CTNNB1, CXCL8, RELA, REL, NFKB1, NFKBIA
